New Insights into the Biology and Diagnosis of Splenic Marginal Zone Lymphomas
New Insights into the Biology and Diagnosis of Splenic Marginal Zone Lymphomas. Marie Donzel, et al. Curr Oncol. 2021 Oct;28(5):3430-3447. PMC8482189, F4

The top of the figure illustrates the two firsts pathways arising from a naïve B-cell and characterized by a deletion of the long arm of chromosome 7. Pathway n°1 is supposed not to pass through the germinal center. SMZL developed from this pathway presents a repertory bias with a preferential use of IGHV1-2*04 and is supposed not to undergo somatic hypermutation. Pathway n°2 is supposed to pass through the germinal center where somatic hypermutation happens, and mutations involving the non-canonical NFκB pathway and NOTCH1/2 are added (sometimes associated with KLF2 mutations). The third pathway is characterized by mutations of DNA repair genes (TP53) or TLRs genes (MYD88). More studies are required to precisely define these pathways and correlate them with histological patterns, immunohistochemistry, and clinical data (particularly prognosis). Created with BioRender.com. Abbreviations: BIRC3, baculoviral IAP repeat-containing protein 3; IGVH, immunoglobulin G heavy chain; KLF2, Krüppel-like factor 2; MYD88, myeloid differentiation primary response 88; NOTCH, neurogenic locus notch homolog protein; TNFAIP3, tumor necrosis factor alpha-induced protein 3; TP53, tumor protein P53; TRAF3, tumor necrosis factor receptor-associated factor 3.

Candidate Homo sapiens genes, from OCR of the figure and alias matching: KLF2, IGHV3-23, IGHV4-34, TNFAIP3, BIRC3, TRAF3, NOTCH1, NOTCH2, TP53, MYD88
Candidate Mus musculus genes, from OCR of the figure and alias matching: Klf2, Igh-V, Ighv1-8, Ighv1-4, Ighv2-3, Ighv1-3, Ighv2-2, Ighv1-7, Igh-V12, Ighv1-2, Ighv1-6, Igh-V10, Ighv1-9, Ighv2-1, Igh-V15, Ighv1-5, Igh-V11, Ighv1-1, Tnfaip3, Birc3, Traf3, Notch1, Notch2, Myd88
